Abd-B homeobox
Organism: Homo sapiens
Source: UniProt family, family

Members (16):
- HOXA10, HOXA11, HOXA13, HOXA9, HOXB13, HOXB9, HOXC10, HOXC11, HOXC12, HOXC13, HOXC9, HOXD10, HOXD11, HOXD12, HOXD13, HOXD9